MNXR130769: carboxypeptidase A

Reaction: Carbobenzoxy-Gly-Gly (MNXM162825) + alanine (MNXM733981) = Carbobenzoxy-Gly-Gly-Ala (MNXM167377) + H2O (WATER)
Not balanced or not checked.
Compounds:
- Carbobenzoxy-Gly-Gly (MNXM162825; sabiorkM:26757)
- alanine (MNXM733981; chebi:16449), C3H7NO2, charge 0, SMILES CC(N)C(=O)O
- Carbobenzoxy-Gly-Gly-Ala (MNXM167377; sabiorkM:26955)
- H2O (WATER; mnx:WATER), H2O, charge 0, SMILES [H]O[H]
EC numbers: 3.4.17.1 (carboxypeptidase A)

The same reaction in each source database:
- SABIO-RK 11756: H2O + Carbobenzoxy-Gly-Gly-Ala = Alanine + Carbobenzoxy-Gly-Gly
